ANKRD44-PPP6C-PPP6R1 complex
Homo sapiens, CORUM

Cell line: HeLa cells, HEK293 cells
Purification: coimmunoprecipitation; cosedimentation through density gradient
Reference: PMID 18186651

Subunits (3):
- ANKRD44 (ankyrin repeat domain 44): Serine/threonine-protein phosphatase 6 regulatory ankyrin repeat subunit B
- PPP6R1 (protein phosphatase 6 regulatory subunit 1): Serine/threonine-protein phosphatase 6 regulatory subunit 1
- PPP6C (protein phosphatase 6 catalytic subunit): Serine/threonine-protein phosphatase 6 catalytic subunit
